Olfr958 (MGI:MGI:3030792)
Organism: Mus musculus
Type: Gene Ontology causal activity model

Annotated activities:
- Or10d3 acts causally upstream of or within G protein-coupled receptor signaling pathway [PMID 14611657]
- Or10d3 acts causally upstream of or within sensory perception of smell [PMID 14611657]
- Or10d3 has olfactory receptor activity [PMID 14611657]
Other statements:
- Or10d3 (located in membrane) [PMID 14611657]